Heme catabolic process 1 (Mouse)
Organism: Mus musculus
Type: Gene Ontology causal activity model
Gene products: Abcc1, Abcc2, Alb, Blvra, Flvcr1, Hmox1, Slco1b2, Ugt1a1

Activities:
1. heme oxygenase (decyclizing) activity, enabled by Hmox1 [direct assay, mutant phenotype: PMID  9380735, PMID 10559901, PMID 15081633]
   dioxygen + ferroheme b + NADPH(4-) => water + carbon monoxide + iron(2+) + biliverdin(2-) + NADP(3-)
   occurs in: cytosol [PMID 15081633]
   part of: heme catabolic process [PMID  9380735, PMID 31571584]
2. biliverdin reductase [NAD(P)H] activity, enabled by Blvra [direct assay, mutant phenotype: PMID 2793182, PMID 29195835]
   NADPH(4-) + biliverdin(2-) => NADP(3-) + bilirubin(2-)
   occurs in: cytosol [PMID 2793182]
   part of: heme catabolic process [PMID 29195835]
3. secondary active transmembrane transporter activity, enabled by Slco1b2 [sequence orthology: PMID 19419973]
   ends in: cytosol
   occurs in: plasma membrane [PMID 19419973]
   output: bilirubin(2-)
   part of: bilirubin transport (part of heme catabolic process) [PMID 19419973]
   primary input: bilirubin(2-)
   starts from: extracellular region
4. ABC-type transporter activity, enabled by Abcc1 [mutant phenotype: PMID 16458308, PMID 9803459]
   ends in: extracellular region [PMID 16458308]
   occurs in: plasma membrane [PMID 12951053]
   output: bilirubin(2-)
   part of: bilirubin transport (part of heme catabolic process) [PMID 16458308]
   primary input: bilirubin(2-) [PMID 16458308]
   starts from: cytosol [PMID 16458308]
5. molecular carrier activity
   bilirubin(2-) => bilirubin(2-)
   occurs in: cytosol
   part of: bilirubin transport (part of heme catabolic process)
6. molecular carrier activity, enabled by Alb [direct assay: PMID 26541892]
   bilirubin(2-) + bilirubin(2-) => bilirubin(2-)
   occurs in: extracellular region [PMID 26541892]
   part of: bilirubin transport (part of heme catabolic process) [PMID 26541892]
7. glucuronosyltransferase activity, enabled by Ugt1a1 (located in endoplasmic reticulum membrane) [mutant phenotype: PMID 22094718]
   bilirubin(2-) + UDP-alpha-D-glucuronate(3-) => mono(glucosyluronic acid)bilirubin + UDP
   occurs in: endoplasmic reticulum lumen [PMID 22094718, PMID 32093886]
   part of: bilirubin conjugation; heme catabolic process [PMID 33961837]
8. glucuronosyltransferase activity, enabled by Ugt1a1 (located in endoplasmic reticulum membrane) [mutant phenotype: PMID 22094718]
   mono(glucosyluronic acid)bilirubin + mono(glucosyluronic acid)bilirubin + UDP-alpha-D-glucuronate(3-) => UDP + bis(beta-glucosyluronate)bilirubin
   occurs in: endoplasmic reticulum lumen [PMID 22094718]
   part of: bilirubin conjugation; heme catabolic process [PMID 33961837]
9. heme B transmembrane transporter activity, enabled by Flvcr1 [mutant phenotype: PMID 23187127]
   ferroheme b => ferroheme b + ferroheme b
   occurs in: mitochondrial inner membrane [PMID 23187127]
10. transmembrane transporter activity, enabled by Abcc2 [mutant phenotype: PMID 16421286]
   occurs in: plasma membrane [PMID 16421286]
   output: bis(beta-glucosyluronate)bilirubin
   part of: heme catabolic process [PMID 16421286]
   primary input: bis(beta-glucosyluronate)bilirubin
11. transmembrane transporter activity
   ends in: cytosol
   output: bis(beta-glucosyluronate)bilirubin
   primary input: bis(beta-glucosyluronate)bilirubin
   starts from: endoplasmic reticulum lumen